1,6-anhydrous-N-Acetylmuramyl-tetrapeptide (cpd15401) in ModelSEED biochemistry

formula C29H46N6O15, charge -2, mass 716.0; SMILES CC(=O)N[C@H]1CO[C@H](CO)[C@@H](O)[C@@H]1O[C@H](C)C(=O)N[C@@H](C)C(=O)N[C@H](CCC(=O)[O-])C(=O)N[C@@H](CCCC([NH3+])C(=O)[O-])C(=O)NC(C)C(=O)[O-]; InChIKey OUWAMZWZTFUVMV-NPLPHQDTSA-L

MetaCyc CPD0-2285; BiGG anhm4p

Formed in:
- H2O + 2 H+ + N-Acetyl-D-glucosamine(anhydrous)N-Acetylmuramyl-tetrapeptide <=> N-Acetyl-D-glucosamine + 1,6-anhydrous-N-Acetylmuramyl-tetrapeptide (rxn08078)
Consumed in:
- H2O + 1,6-anhydrous-N-Acetylmuramyl-tetrapeptide <=> 2 H+ + L-alanine-D-glutamate-meso-2,6-diaminoheptanedioate-D-alanine + 1,6-anhydrous-N-Acetylmuramate (rxn08124)
- H2O + 1,6-anhydrous-N-Acetylmuramyl-tetrapeptide <=> D-Alanine + 1,6-anhydrous-N-Acetylmuramyl-tripeptide (rxn08125)